Participants:
- 1-O-octadecyl-sn-glycero-3-phosphocholine: CHEBI:75216; formula C26H56NO6P, charge 0; SMILES CCCCCCCCCCCCCCCCCCOC[C@@H](O)COP(=O)([O-])OCC[N+](C)(C)C
- (5Z,8Z,11Z,14Z)-eicosatetraenoyl-CoA [arachidonoyl-CoA(4−)]: CHEBI:57368; formula C41H62N7O17P3S, charge -4; SMILES CCCCC/C=C\C/C=C\C/C=C\C/C=C\CCCC(=O)SCCNC(=O)CCNC(=O)[C@H](O)C(C)(C)COP(=O)([O-])OP(=O)([O-])OC[C@H]1O[C@@H](n2cnc3c(N)ncnc32)[C@H](O)[C@@H]1OP(=O)([O-])[O-]
- 1-O-octadecyl-2-(5Z,8Z,11Z,14Z)-eicosatetraenoyl-sn-glycero-3-phosphocholine [1-O-octadecyl-2-arachidonoyl-sn-glycero-3-phosphocholine]: CHEBI:75245; formula C46H86NO7P, charge 0; SMILES CCCCC/C=C\C/C=C\C/C=C\C/C=C\CCCC(=O)O[C@H](COCCCCCCCCCCCCCCCCCC)COP(=O)([O-])OCC[N+](C)(C)C
- CoA [coenzyme A(4−)]: CHEBI:57287; formula C21H32N7O16P3S, charge -4; SMILES CC(C)(COP(=O)([O-])OP(=O)([O-])OC[C@H]1O[C@@H](n2cnc3c(N)ncnc32)[C@H](O)[C@@H]1OP(=O)([O-])[O-])[C@@H](O)C(=O)NCCC(=O)NCCS
Reaction SMILES (left to right): CCCCCCCCCCCCCCCCCCOC[C@@H](O)COP(=O)([O-])OCC[N+](C)(C)C.CCCCC/C=C\C/C=C\C/C=C\C/C=C\CCCC(=O)SCCNC(=O)CCNC(=O)[C@H](O)C(C)(C)COP(=O)([O-])OP(=O)([O-])OC[C@H]1O[C@@H](N2C=NC3=C2N=CN=C3N)[C@H](O)[C@@H]1OP(=O)([O-])[O-]>>CCCCC/C=C\C/C=C\C/C=C\C/C=C\CCCC(=O)O[C@H](COCCCCCCCCCCCCCCCCCC)COP(=O)([O-])OCC[N+](C)(C)C.CC(C)(COP(=O)([O-])OP(=O)([O-])OC[C@H]1O[C@@H](N2C=NC3=C2N=CN=C3N)[C@H](O)[C@@H]1OP(=O)([O-])[O-])[C@@H](O)C(=O)NCCC(=O)NCCS
Status: approved, chemically balanced.

Enzymes curated in Swiss-Prot (4 proteins, 4 organisms):
- Mus musculus (Mouse): Lpcat2, Lysophosphatidylcholine acyltransferase 2 (Q8BYI6; physiological direction left-to-right; experimental; PMID:17182612)
- Danio rerio (Zebrafish) (Brachydanio rerio): lpcat2, Lysophosphatidylcholine acyltransferase 2 (Q502J0; physiological direction left-to-right; by similarity)
- Homo sapiens (Human): LPCAT2, Lysophosphatidylcholine acyltransferase 2 (Q7L5N7; physiological direction left-to-right; by similarity)
- Rattus norvegicus (Rat): Lpcat2, Lysophosphatidylcholine acyltransferase 2 (P0C1Q3; physiological direction left-to-right; by similarity)

Literature: PMID:17182612

These participants make up RHEA:37747: 1-O-octadecyl-sn-glycero-3-phosphocholine + (5Z,8Z,11Z,14Z)-eicosatetraenoyl-CoA = 1-O-octadecyl-2-(5Z,8Z,11Z,14Z)-eicosatetraenoyl-sn-glycero-3-phosphocholine + CoA
Gene Ontology function: GO:0047191 1-alkylglycerophosphocholine O-acyltransferase activity
Specific form of: a 1-O-alkyl-sn-glycero-3-phosphocholine + (5Z,8Z,11Z,14Z)-eicosatetraenoyl-CoA = a 1-alkyl-2-(5Z,8Z,11Z,14Z)-eicosatetraenoyl-sn-glycero-3-phosphocholine + CoA (RHEA:37715)
